References for The Artificial Supramolecular Lithium Channel (ASLC) Family (TC 1.D.238)

Zhang, L., C. Zhang, X. Dong, and Z. Dong. (2023). Highly Selective Transmembrane Transport of Exogenous Lithium Ions through Rationally Designed Supramolecular Channels. Angew Chem Int Ed Engl 62: e202214194. 36478069